CDH9
Organism: Homo sapiens
Protein name: Cadherin-9

Ligands in cell-cell communication lists:
CDH6 (Cadherin-6): listed by ConnectomeDB2025, NicheNet v1; inferred from the human pair; predicted; PMID 29742438
CDH15 (Cadherin-15): listed by NicheNet v1; predicted
CDH18 (Cadherin-18): listed by NicheNet v1; predicted